MNXR124073: tRNA (uracil(54)-C(5))-methyltransferase

Reaction: S-adenosyl-L-homocysteine + H(+) + a 5-methyluracil54 in tRNA = S-adenosyl-L-methionine + a uracil54 in tRNA
Mass and charge balanced.
Compounds:
- S-adenosyl-L-homocysteine (MNXM1102167; chebi:57856), C14H20N6O5S, charge 0, SMILES NC1=NC=NC2=C1N=CN2[C@@H]1O[C@H](CSCC[C@H]([NH3+])C(=O)[O-])[C@@H](O)[C@H]1O
- H(+) (MNXM1; mnx:PROTON), H, charge 1, SMILES [H+]
- a 5-methyluracil54 in tRNA (MNXM728423; metacycM:tRNA-containing-5Me-uridine54), C10H12N2O12P2*2, charge -2, SMILES [*]OP(=O)([O-])OC[C@H]1O[C@@H](N2C=C(C)C(=O)NC2=O)[C@H](O)[C@@H]1OP(=O)([O-])O[*]
- S-adenosyl-L-methionine (MNXM1363767; chebi:59789), C15H23N6O5S, charge 1, SMILES C[S+](CC[C@H]([NH3+])C(=O)[O-])C[C@H]1O[C@@H](N2C=NC3=C2N=CN=C3N)[C@H](O)[C@@H]1O
- a uracil54 in tRNA (MNXM148023; metacycM:Uracil-54-in-tRNA), C9H10N2O12P2*2, charge -2, SMILES [*]OP(=O)([O-])OC[C@H]1O[C@@H](N2C=CC(=O)NC2=O)[C@H](O)[C@@H]1OP(=O)([O-])O[*]
EC numbers: 2.1.1.35 (tRNA (uracil(54)-C(5))-methyltransferase)

The same reaction in each source database:
- MetaCyc TRNA-URACIL-5--METHYLTRANSFERASE-RXN: S-adenosyl-L-methionine + a uracil54 in tRNA => a 5-methyluracil54 in tRNA + S-adenosyl-L-homocysteine + H+
